Reaction: CO2 + 2-phenylacetamide + H2O = O2 + L-phenylalanine
Mass and charge balanced.
Compounds:
- CO2 (MNXM13; chebi:16526), CO2, charge 0, SMILES O=C=O
- 2-phenylacetamide (MNXM2073; chebi:16562), C8H9NO, charge 0, SMILES NC(=O)CC1=CC=CC=C1
- H2O (WATER; mnx:WATER), H2O, charge 0, SMILES [H]O[H]
- O2 (MNXM735438; chebi:15379), O2, charge 0, SMILES O=O
- L-phenylalanine (MNXM741664; chebi:58095), C9H11NO2, charge 0, SMILES [NH3+][C@@H](CC1=CC=CC=C1)C(=O)[O-]

The same reaction in each source database:
- BiGG: CO2 CO2 + H2O H2O + 2-Phenylacetamide = O2 O2 + L-Phenylalanine
- BiGG: CO2 CO2 + H2O H2O + 2 Phenylacetamide C8H9NO = O2 O2 + L-Phenylalanine
- KEGG: L-Phenylalanine + Oxygen <=> 2-Phenylacetamide + CO2 + H2O
- MetaCyc: L-phenylalanine + dioxygen => 2-phenylacetamide + CO2 + H2O
- Rhea: L-phenylalanine + O2 = 2-phenylacetamide + CO2 + H2O
- SABIO-RK: L-Phenylalanine + O2 = H2O + CO2 + 2-Phenylacetamide
- ModelSEED: O2 + L-Phenylalanine = H2O + CO2 + 2-Phenylacetamide
- VMH: O2 + L-phenylalanine => Water + Carbon dioxide + 2-Phenylacetamide

Names: L-Phenylalanine:Oxygen Oxidoreductase (Decarboxylating); L-phenylalanine oxidoreductase (decarboxylating); L-phenylalanine:oxygen 2-oxidoreductase (decarboxylating); L-Phenylalanine:oxygen 2-oxidoreductase (decarboxylating); L-phenylalanine oxidase (deaminating and decarboxylating); L-phenylalanine:oxygen oxidoreductase (decarboxylating); R00690; phenylalanine (deaminating, decarboxylating)oxidase; phenylalanine 2-monooxygenase; R00698; rxn592_v; catalase peroxidase; peroxidase; tryptophan 2-monooxygenase
EC numbers: 1.11.1.21 (catalase peroxidase); 1.11.1.7 (peroxidase); 1.13.12.3 (tryptophan 2-monooxygenase); 1.13.12.9 (phenylalanine 2-monooxygenase)
Source identifiers: BiGG HMR_7628, BiGG PHEOR, KEGG R00690, MetaCyc PHENYLALANINE-2-MONOOXYGENASE-RXN, Rhea 10712, SABIO-RK 1070, ModelSEED rxn00489, ModelSEED rxn14316, ModelSEED rxn32630, VMH HMR_7628
MetaNetX MNXR147040
